Summary diagram of the mechanism
β-Sitosterol enhances the anti-tumor efficacy of sorafenib in hepatocellular carcinoma via the FXR/LXR/ SREBP1/ FASN pathway. Aiwen Yan, et al. Transl Oncol. 2026 Jan;63(NA). PMC12681865, F6

Summary diagram of the mechanism. In brief, sorafenib inhibited cell survival, growth, migration and proliferation, and promoted cell apoptosis via Ras/Raf/MEK/ERK signaling pathway in HCC. Nevertheless, sorafenib resistance inevitably occur due to lipid metabolism reprogramming, especially the enhanced lipid synthesis. The combined treatment with SIT and sorafenib synergistically suppressed HCC by regulating the expressions of FXR/LXR/SREBP1/FASN, eventually resulting in the alternations of lipid metabolism
